# Zinc oxide and clove oil
KEGG drug D04873
Also called: Surgicalpack (TN)

[Properties]
  Component: Zinc oxide, Clove oil

[Efficacy]
  Intraoral bandage

[Classification]
  Therapeutic category of drugs in Japan > 2  Agents affecting individual organs > 27  Dental preparations > 279  Miscellaneous > 2790  Miscellaneous

[Comment]
  Therapeutic category: 2790
  Product: D04873<JP>

[Cross-references]
  PubChem: 17398203
